8-dibenzothiophen-4-yl-2-morpholin-4-yl-chromen-4-one
Cricetulus griseus, Comparative Toxicogenomics Database, MeSH C499693

Effects on cell and tissue processes:
- 1-(4-dimethylaminomethylphenyl)-8,9-dihydro-7H-2,7,9a-benzo(cd)azulen-6-one inhibits the reaction [[8-dibenzothiophen-4-yl-2-morpholin-4-yl-chromen-4-one results in increased cellular response to ionizing radiation] which results in increased programmed DNA elimination by chromosome breakage], in CHO Cells (PMID 29970481)
- 8-dibenzothiophen-4-yl-2-morpholin-4-yl-chromen-4-one results in increased cellular response to ionizing radiation, in CHO Cells (PMID 29970481)
- [8-dibenzothiophen-4-yl-2-morpholin-4-yl-chromen-4-one results in increased cellular response to ionizing radiation] which results in decreased double-strand break repair, in CHO Cells (PMID 29970481)
- [8-dibenzothiophen-4-yl-2-morpholin-4-yl-chromen-4-one results in increased cellular response to ionizing radiation] which results in increased programmed DNA elimination by chromosome breakage, in CHO Cells (PMID 29970481)
- N-(oxo-5,6-dihydrophenanthridin-2-yl)-N,N-dimethylacetamide hydrochloride inhibits the reaction [[8-dibenzothiophen-4-yl-2-morpholin-4-yl-chromen-4-one results in increased cellular response to ionizing radiation] which results in increased programmed DNA elimination by chromosome breakage], in CHO Cells (PMID 29970481)
- olaparib inhibits the reaction [[8-dibenzothiophen-4-yl-2-morpholin-4-yl-chromen-4-one results in increased cellular response to ionizing radiation] which results in increased programmed DNA elimination by chromosome breakage], in CHO Cells (PMID 29970481)
- talazoparib promotes the reaction [[8-dibenzothiophen-4-yl-2-morpholin-4-yl-chromen-4-one results in increased cellular response to ionizing radiation] which results in decreased double-strand break repair], in CHO Cells (PMID 29970481)
- talazoparib promotes the reaction [[8-dibenzothiophen-4-yl-2-morpholin-4-yl-chromen-4-one results in increased cellular response to ionizing radiation] which results in increased programmed DNA elimination by chromosome breakage], in CHO Cells (PMID 29970481)
